Phenylpyruvate (cpd00143) in ModelSEED biochemistry

formula C9H7O3, charge -1, mass 163.0; SMILES O=C([O-])C(=O)Cc1ccccc1; InChIKey BTNMPGBKDVTSJY-UHFFFAOYSA-M

Synonyms: 2-Oxo-3-phenylpropanoate; 2-hydroxy-3-phenylacrylate; 2-hydroxy-3-phenylprop-2-enoate; 2-keto-phenyl-pyruvate; 2-oxo-3-phenylpropanoate; 3-Phenyl-2-oxopropanoate; 3-phenyl-2-oxopropanoate; 3-phenylpyruvate

KEGG C00166; MetaCyc PHENYL-PYRUVATE; ChEBI 16815, 18005; BiGG phpyr

Formed in:
- H2O + NAD + L-Phenylalanine <=> NADH + NH3 + H+ + Phenylpyruvate (rxn00487, EC 1.4.1.20)
- H2O + O2 + L-Phenylalanine => NH3 + H2O2 + Phenylpyruvate (rxn00488, EC 1.4.3.2)
- Pyruvate + L-Phenylalanine <=> L-Alanine + Phenylpyruvate (rxn00491, EC 2.6.1.58)
- 2-Oxoglutarate + L-Phenylalanine <=> L-Glutamate + Phenylpyruvate (rxn00493, EC 2.6.1.1, 2.6.1.5)
- NAD + PLCT <=> NADH + H+ + Phenylpyruvate (rxn00997, EC 1.1.1.222, 1.1.1.237)
- NADP + PLCT <=> NADPH + H+ + Phenylpyruvate (rxn00998, EC 1.1.1.222, 1.1.1.237)
- H+ + Prephenate => H2O + CO2 + Phenylpyruvate (rxn01000, EC 4.2.1.51, 4.2.1.91)
- 2-Oxoglutarate + D-Phenylalanine <=> Phenylpyruvate + D-Glutamate (rxn01156, EC 2.6.1.21)
- H2O + D-Phenylalanine + A <=> NH3 + Phenylpyruvate + AH2 (rxn05991, EC 1.4.99.1)
- L-Phenylalanine + 4-methylthio 2-oxobutyrate <=> L-Methionine + Phenylpyruvate (rxn11200, EC 2.6.1.28)
- L-Phenylalanine + p-hydroxyphenylpyruvate <=> L-Tyrosine + Phenylpyruvate (rxn11201, EC 2.6.1.57)
- L-Phenylalanine + 4MOP <=> L-Leucine + Phenylpyruvate (rxn11209)
- L-Phenylalanine + 3MOP <=> Phenylpyruvate + L-Isoleucine (rxn11210)
- CO2 + alpha-Tolualdehyde => ADP + Phenylpyruvate (rxn31656, EC 4.1.1.-)
- L-Phenylalanine + 2-Oxo acid <=> Phenylpyruvate + L-Amino acid (rxn40283)
- S-Adenosyl-L-methionine + Prephenate => H2O + Phenylpyruvate + Cx-SAM (rxn40807)
- L-Phenylalanine + 3-[(2S,5R)-5-hydroxy-7-oxabicyclo[4.1.0]heptan-2-yl]-2-oxopropanoate <=> Phenylpyruvate + (2S)-2-amino-3-[(1R,2S,5R,6S)-5-hydroxy-7-oxabicyclo[4.1.0]heptan-2-yl]propanoate (rxn42115)
- NAD + (R)-phenyllactate <=> NADH + H+ + Phenylpyruvate (rxn47548)
- L-Phenylalanine + tetrahydro-4-hydroxyphenylpyruvate <=> Phenylpyruvate + tetrahydrotyrosine (rxn50142)
- (2S,3S)-2-amino-3-hydroxy-3-phenylpropanoate => NH3 + Phenylpyruvate (rxn52257)
- H2O + phenguignardate => H+ + 2 Phenylpyruvate (rxn55559)
- L-Phenylalanine + 2-Oxobutyrate <=> Phenylpyruvate + (S)-2-Aminobutanoate (rxn56027)
- Glyoxalate + L-Phenylalanine <=> Glycine + Phenylpyruvate (rxn56665)
- H+ + Prephenate + 16S-rRNA-cytidine1402 + Acceptor <=> CO2 + Phenylpyruvate + Donor-H2 + a 5-hydroxycytosine2501 in 23S rRNA (rxn58116)
Consumed in:
- L-Aspartate + Phenylpyruvate <=> Oxaloacetate + L-Phenylalanine (rxn00494, EC 2.6.1.70)
- O2 + Phenylpyruvate => CO2 + 2-Hydroxyphenylacetate (rxn00999, EC 1.13.11.27)
- L-Glutamine + Phenylpyruvate <=> L-Phenylalanine + 2-Oxoglutaramate (rxn01001, EC 2.6.1.64)
- L-Tryptophan + Phenylpyruvate <=> L-Phenylalanine + Indolepyruvate (rxn01002, EC 2.6.1.28)
- H+ + Phenylpyruvate => CO2 + alpha-Tolualdehyde (rxn01003, EC 4.1.1.-, 4.1.1.43)
- Phenylpyruvate <=> enol-Phenylpyruvate (rxn01004, EC 5.3.2.1)
- CoA + Phenylpyruvate + 2 ferredoxin (oxidized) 2[4Fe-4S] <=> CO2 + H+ + Phenylacetyl-CoA + 2 ferredoxin (reduced) 2[4Fe-4S] (rxn10562)
- Phenylpyruvate + Donor-H2 <=> PLCT + Acceptor (rxn21135)
- S-Adenosyl-L-methionine + Phenylpyruvate => S-Adenosyl-homocysteine + H+ + (3S)-2-Oxo-3-phenylbutanoate (rxn40229, EC 2.1.1.281)
- H2O + Acetyl-CoA + Phenylpyruvate => CoA + H+ + 2-Benzylmalic acid (rxn40284)
- H2O + 2 ATP + 2 Phenylpyruvate => CO2 + 2 PPi + 2 AMP + (-)-4-benzyl-5-hydroxy-3-phenyl-2(5H)-furanone (rxn45791)
- H2O + Acetyl-CoA + Phenylpyruvate => CoA + H+ + 2-benzyl-2-hydroxybutanedioate (rxn46313)
- Phenylpyruvate + L-Kynurenine => H2O + L-Phenylalanine + Kynurenate (rxn56018)
- Phenylpyruvate + L-Kynurenine <=> L-Phenylalanine + 4-(2-Aminophenyl)-2,4-dioxobutanoate (rxn56019)
- CoA + Phenylpyruvate + 2 Oxidized-ferredoxins <=> CO2 + H+ + Phenylacetyl-CoA + 2 Reduced-ferredoxins (rxn58178)